Zpld1 (MGI:MGI:2443415)
GO-CAM causal activity model. Organism: Mus musculus.

Annotated activities:
- Zpld1 acts causally upstream of or within vestibular reflex [mutant phenotype: PMID 31455802]